Text mining of the figure suggests these Homo sapiens genes: RAD23B

Caption: Proteins and metabolites differentially accumulating in response to the Tyr‐Asp feeding were delineated using two‐way ANOVA embedded in MeV software (Howe et al, ), followed by false discovery rate (FDR) correction. Heat map representation of the, respectively, 212 and three differential (two‐way ANOVA; FDR corrected P ≤ 0.05) proteins and metabolites across five time‐points. Data are presented as log2 fold change between control and treatment. Red indicates down‐ while blue up‐regulation. 1: log2 fold change (FC) 15 min; 2: log2 FC 30 min; 3: log2 FC 1 h; 4: log2 FC 6 h; 5: log2 FC 24 h; M: median log2 FC of all time‐points.Median of the log2 fold change between control and treatment calculated from the five time‐points was used for MapMan visualization (Thimm et al, ) of the differential proteins (squares) and metabolites (circles). Blue indicates up‐ while red down‐regulation. MapMan automatically assigned bincodes and proteins were classified into different cellular functions/processes. Bind.: binding; CHO: carbohydrates; Misc.: miscellaneous; Modif.: modification; N: nitrogen; OPP: oxidative pentose phosphate pathway; Reg.: regulation; S: sulfur; Targ.: targeting; TCA: tricarboxylic acid cycle.Venn diagram comparison of putative Tyr‐Asp interactors identified in the AP experiments using different sources of starting material.Venn diagram comparison of putative Tyr‐Asp interactors identified in the AP, TPP, and PROMIS experiments.Cytoscape (Shannon et al, ) visualization of the Tyr‐Asp interactome. Nodes represent Tyr‐Asp interactors, and edges were imported from the STRING database (Szklarczyk et al, ) using experimental, database, and literature evidence (score set at 0.4). Functionality was assigned based on the UniProt (Apweiler et al, ). Disconnected nodes were removed from the network.
Paper: Tyr‐Asp inhibition of glyceraldehyde 3‐phosphate dehydrogenase affects plant redox metabolism. Juan C Moreno, et al. EMBO J. 2021 Aug 2;40(15):e106800. PMC8327957, F5
Pathway figure: Tyr‐Asp affects redox and protein metabolism
